Organism: Homo sapiens

Regulation collected from pathway and interaction resources:
1. BIRC6+RPS27A complex activates [this gene product] [SIGNOR; PMID 34199813]
2. BIRC6+UBA52 complex activates [this gene product] [SIGNOR; PMID 34199813]
3. BIRC6+UBB complex activates [this gene product] [SIGNOR; PMID 34199813]
4. BIRC6+UBC complex activates [this gene product] [SIGNOR; PMID 34199813]
5. RPS27A+UBE2A complex activates [this gene product] [SIGNOR; PMID 34199813]
6. RPS27A+UBE2B complex activates [this gene product] [SIGNOR; PMID 34199813]
7. RPS27A+UBE2C complex activates [this gene product] [SIGNOR; PMID 34199813]
8. RPS27A+UBE2D1 complex activates [this gene product] [SIGNOR; PMID 34199813]
9. RPS27A+UBE2D2 complex activates [this gene product] [SIGNOR; PMID 34199813]
10. RPS27A+UBE2D3 complex activates [this gene product] [SIGNOR; PMID 34199813]
11. RPS27A+UBE2D4 complex activates [this gene product] [SIGNOR; PMID 34199813]
12. RPS27A+UBE2E1 complex activates [this gene product] [SIGNOR; PMID 34199813]
13. RPS27A+UBE2E2 complex activates [this gene product] [SIGNOR; PMID 34199813]
14. RPS27A+UBE2E3 complex activates [this gene product] [SIGNOR; PMID 34199813]
15. RPS27A+UBE2G1 complex activates [this gene product] [SIGNOR; PMID 34199813]
16. RPS27A+UBE2G2 complex activates [this gene product] [SIGNOR; PMID 34199813]
17. RPS27A+UBE2H complex activates [this gene product] [SIGNOR; PMID 34199813]
18. RPS27A+UBE2I complex activates [this gene product] [SIGNOR; PMID 34199813]
19. RPS27A+UBE2J1 complex activates [this gene product] [SIGNOR; PMID 34199813]
20. RPS27A+UBE2J2 complex activates [this gene product] [SIGNOR; PMID 34199813]
21. RPS27A+UBE2K complex activates [this gene product] [SIGNOR; PMID 34199813]
22. RPS27A+UBE2L3 complex activates [this gene product] [SIGNOR; PMID 34199813]
23. RPS27A+UBE2L5 complex activates [this gene product] [SIGNOR; PMID 34199813]
24. RPS27A+UBE2L6 complex activates [this gene product] [SIGNOR; PMID 34199813]
25. RPS27A+UBE2M complex activates [this gene product] [SIGNOR; PMID 34199813]
26. RPS27A+UBE2N complex activates [this gene product] [SIGNOR; PMID 34199813]
27. RPS27A+UBE2NL complex activates [this gene product] [SIGNOR; PMID 34199813]
28. RPS27A+UBE2Q1 complex activates [this gene product] [SIGNOR; PMID 34199813]
29. RPS27A+UBE2Q2 complex activates [this gene product] [SIGNOR; PMID 34199813]
30. RPS27A+UBE2R2 complex activates [this gene product] [SIGNOR; PMID 34199813]
31. RPS27A+UBE2S complex activates [this gene product] [SIGNOR; PMID 34199813]
32. RPS27A+UBE2T complex activates [this gene product] [SIGNOR; PMID 34199813]
33. RPS27A+UBE2U complex activates [this gene product] [SIGNOR; PMID 34199813]
34. RPS27A+UBE2V1 complex activates [this gene product] [SIGNOR; PMID 34199813]
35. RPS27A+UBE2V2 complex activates [this gene product] [SIGNOR; PMID 34199813]
36. RPS27A+UBE2W complex activates [this gene product] [SIGNOR; PMID 34199813]
37. RPS27A+UBE2Z complex activates [this gene product] [SIGNOR; PMID 34199813]
38. UBA52+UBE2A complex activates [this gene product] [SIGNOR; PMID 34199813]
39. UBA52+UBE2B complex activates [this gene product] [SIGNOR; PMID 34199813]
40. UBA52+UBE2C complex activates [this gene product] [SIGNOR; PMID 34199813]
41. UBA52+UBE2D1 complex activates [this gene product] [SIGNOR; PMID 34199813]
42. UBA52+UBE2D2 complex activates [this gene product] [SIGNOR; PMID 34199813]
43. UBA52+UBE2D3 complex activates [this gene product] [SIGNOR; PMID 34199813]
44. UBA52+UBE2D4 complex activates [this gene product] [SIGNOR; PMID 34199813]
45. UBA52+UBE2E1 complex activates [this gene product] [SIGNOR; PMID 34199813]
46. UBA52+UBE2E2 complex activates [this gene product] [SIGNOR; PMID 34199813]
47. UBA52+UBE2E3 complex activates [this gene product] [SIGNOR; PMID 34199813]
48. UBA52+UBE2G1 complex activates [this gene product] [SIGNOR; PMID 34199813]
49. UBA52+UBE2G2 complex activates [this gene product] [SIGNOR; PMID 34199813]
50. UBA52+UBE2H complex activates [this gene product] [SIGNOR; PMID 34199813]
51. UBA52+UBE2I complex activates [this gene product] [SIGNOR; PMID 34199813]
52. UBA52+UBE2J1 complex activates [this gene product] [SIGNOR; PMID 34199813]
53. UBA52+UBE2J2 complex activates [this gene product] [SIGNOR; PMID 34199813]
54. UBA52+UBE2K complex activates [this gene product] [SIGNOR; PMID 34199813]
55. UBA52+UBE2L3 complex activates [this gene product] [SIGNOR; PMID 34199813]
56. UBA52+UBE2L5 complex activates [this gene product] [SIGNOR; PMID 34199813]
57. UBA52+UBE2L6 complex activates [this gene product] [SIGNOR; PMID 34199813]
58. UBA52+UBE2M complex activates [this gene product] [SIGNOR; PMID 34199813]
59. UBA52+UBE2N complex activates [this gene product] [SIGNOR; PMID 34199813]
60. UBA52+UBE2NL complex activates [this gene product] [SIGNOR; PMID 34199813]
61. UBA52+UBE2Q1 complex activates [this gene product] [SIGNOR; PMID 34199813]
62. UBA52+UBE2Q2 complex activates [this gene product] [SIGNOR; PMID 34199813]
63. UBA52+UBE2R2 complex activates [this gene product] [SIGNOR; PMID 34199813]
64. UBA52+UBE2S complex activates [this gene product] [SIGNOR; PMID 34199813]
65. UBA52+UBE2T complex activates [this gene product] [SIGNOR; PMID 34199813]
66. UBA52+UBE2U complex activates [this gene product] [SIGNOR; PMID 34199813]
67. UBA52+UBE2V1 complex activates [this gene product] [SIGNOR; PMID 34199813]
68. UBA52+UBE2V2 complex activates [this gene product] [SIGNOR; PMID 34199813]
69. UBA52+UBE2W complex activates [this gene product] [SIGNOR; PMID 34199813]
70. UBA52+UBE2Z complex activates [this gene product] [SIGNOR; PMID 34199813]
71. UBB+UBE2A complex activates [this gene product] [SIGNOR; PMID 34199813]
72. UBB+UBE2B complex activates [this gene product] [SIGNOR; PMID 34199813]
73. UBB+UBE2C complex activates [this gene product] [SIGNOR; PMID 34199813]
74. UBB+UBE2D1 complex activates [this gene product] [SIGNOR; PMID 34199813]
75. UBB+UBE2D2 complex activates [this gene product] [SIGNOR; PMID 34199813]
76. UBB+UBE2D3 complex activates [this gene product] [SIGNOR; PMID 34199813]
77. UBB+UBE2D4 complex activates [this gene product] [SIGNOR; PMID 34199813]
78. UBB+UBE2E1 complex activates [this gene product] [SIGNOR; PMID 34199813]
79. UBB+UBE2E2 complex activates [this gene product] [SIGNOR; PMID 34199813]
80. UBB+UBE2E3 complex activates [this gene product] [SIGNOR; PMID 34199813]
81. UBB+UBE2G1 complex activates [this gene product] [SIGNOR; PMID 34199813]
82. UBB+UBE2G2 complex activates [this gene product] [SIGNOR; PMID 34199813]
83. UBB+UBE2H complex activates [this gene product] [SIGNOR; PMID 34199813]
84. UBB+UBE2I complex activates [this gene product] [SIGNOR; PMID 34199813]
85. UBB+UBE2J1 complex activates [this gene product] [SIGNOR; PMID 34199813]
86. UBB+UBE2J2 complex activates [this gene product] [SIGNOR; PMID 34199813]
87. UBB+UBE2K complex activates [this gene product] [SIGNOR; PMID 34199813]
88. UBB+UBE2L3 complex activates [this gene product] [SIGNOR; PMID 34199813]
89. UBB+UBE2L5 complex activates [this gene product] [SIGNOR; PMID 34199813]
90. UBB+UBE2L6 complex activates [this gene product] [SIGNOR; PMID 34199813]
91. UBB+UBE2M complex activates [this gene product] [SIGNOR; PMID 34199813]
92. UBB+UBE2N complex activates [this gene product] [SIGNOR; PMID 34199813]
93. UBB+UBE2NL complex activates [this gene product] [SIGNOR; PMID 34199813]
94. UBB+UBE2Q1 complex activates [this gene product] [SIGNOR; PMID 34199813]
95. UBB+UBE2Q2 complex activates [this gene product] [SIGNOR; PMID 34199813]
96. UBB+UBE2R2 complex activates [this gene product] [SIGNOR; PMID 34199813]
97. UBB+UBE2S complex activates [this gene product] [SIGNOR; PMID 34199813]
98. UBB+UBE2T complex activates [this gene product] [SIGNOR; PMID 34199813]
99. UBB+UBE2U complex activates [this gene product] [SIGNOR; PMID 34199813]
100. UBB+UBE2V1 complex activates [this gene product] [SIGNOR; PMID 34199813]
101. UBB+UBE2V2 complex activates [this gene product] [SIGNOR; PMID 34199813]
102. UBB+UBE2W complex activates [this gene product] [SIGNOR; PMID 34199813]
103. UBB+UBE2Z complex activates [this gene product] [SIGNOR; PMID 34199813]
104. UBC+UBE2A complex activates [this gene product] [SIGNOR; PMID 34199813]
105. UBC+UBE2B complex activates [this gene product] [SIGNOR; PMID 34199813]
106. UBC+UBE2C complex activates [this gene product] [SIGNOR; PMID 34199813]
107. UBC+UBE2D1 complex activates [this gene product] [SIGNOR; PMID 34199813]
108. UBC+UBE2D2 complex activates [this gene product] [SIGNOR; PMID 34199813]
109. UBC+UBE2D3 complex activates [this gene product] [SIGNOR; PMID 34199813]
110. UBC+UBE2D4 complex activates [this gene product] [SIGNOR; PMID 34199813]
111. UBC+UBE2E1 complex activates [this gene product] [SIGNOR; PMID 34199813]
112. UBC+UBE2E2 complex activates [this gene product] [SIGNOR; PMID 34199813]
113. UBC+UBE2E3 complex activates [this gene product] [SIGNOR; PMID 34199813]
114. UBC+UBE2G1 complex activates [this gene product] [SIGNOR; PMID 34199813]
115. UBC+UBE2G2 complex activates [this gene product] [SIGNOR; PMID 34199813]
116. UBC+UBE2H complex activates [this gene product] [SIGNOR; PMID 34199813]
117. UBC+UBE2I complex activates [this gene product] [SIGNOR; PMID 34199813]
118. UBC+UBE2J1 complex activates [this gene product] [SIGNOR; PMID 34199813]
119. UBC+UBE2J2 complex activates [this gene product] [SIGNOR; PMID 34199813]
120. UBC+UBE2K complex activates [this gene product] [SIGNOR; PMID 34199813]
121. UBC+UBE2L3 complex activates [this gene product] [SIGNOR; PMID 34199813]
122. UBC+UBE2L5 complex activates [this gene product] [SIGNOR; PMID 34199813]
123. UBC+UBE2L6 complex activates [this gene product] [SIGNOR; PMID 34199813]
124. UBC+UBE2M complex activates [this gene product] [SIGNOR; PMID 34199813]
125. UBC+UBE2N complex activates [this gene product] [SIGNOR; PMID 34199813]
126. UBC+UBE2NL complex activates [this gene product] [SIGNOR; PMID 34199813]
127. UBC+UBE2Q1 complex activates [this gene product] [SIGNOR; PMID 34199813]
128. UBC+UBE2Q2 complex activates [this gene product] [SIGNOR; PMID 34199813]
129. UBC+UBE2R2 complex activates [this gene product] [SIGNOR; PMID 34199813]
130. UBC+UBE2S complex activates [this gene product] [SIGNOR; PMID 34199813]
131. UBC+UBE2T complex activates [this gene product] [SIGNOR; PMID 34199813]
132. UBC+UBE2U complex activates [this gene product] [SIGNOR; PMID 34199813]
133. UBC+UBE2V1 complex activates [this gene product] [SIGNOR; PMID 34199813]
134. UBC+UBE2V2 complex activates [this gene product] [SIGNOR; PMID 34199813]
135. UBC+UBE2W complex activates [this gene product] [SIGNOR; PMID 34199813]
136. UBC+UBE2Z complex activates [this gene product] [SIGNOR; PMID 34199813]
137. Binding partners, no direction known: SF3B2 [HINT, Lit-BM-17; PMID 29360106, 29361316, 33509932, 37165190, 22365833]; SNRNP200 [HINT, Lit-BM-17; PMID 29361316, 22365833]

Intercellular roles and location: intracellular

Target: RNF113A
Identifier: O15541
Protein name: E3 ubiquitin-protein ligase RNF113A